Pathway figure: Schematic diagram of the interaction of HH signalling on p53 and Nanog
Paper: Nanog, Gli, and p53: a new network of stemness in development and cancer. Sebastian Brandner. EMBO J. 2010 Aug 4;29(15):2475-2476. PMC2928685, F1
Possible Mus musculus genes, matched automatically to the figure's text: Nanog, Sag, Smo, Pten, Mdm2, Sox2, pc, Igl, Bda

Caption: (A) Schematic diagram of the interaction of HH signalling on p53 and Nanog. Activating interactions are indicated by green arrows and inhibition is indicated by red symbols. The effect of HH or the HH agonist SAG are indicated by yellow arrows next to the molecules, whereas the effect of HH pathway inhibitors (Cyclopamine, siSMO) is symbolized with grey arrows. (B) Nanog promotes clonogenicity and proliferation of gliomas, and probably also has a function in the maintenance of stemness in the stem cell niche of the subventricular zone. (C) Nanog controls stemness in cerebellar stem cells and in medulloblastoma cancer (stem) cells. The developing cerebellum is illustrated on a time axis relevant for the mouse brain. Darker colours indicate higher proliferation, and circles symbolize postmitotic cells in panels (B, C). VZ, ventricular zone; Ep, ependymal layer; GCP, granule cell precursor; IGL, internal granule layer; NSC, neural stem cell; PC, Purkinje cells.
